MYCBP2 (Homo sapiens): relations recorded in Comparative Toxicogenomics Database
Gene-to-gene relations here were derived automatically, often by joining two papers through a shared chemical. They need not mean that one gene acts on the other.

MYCBP2 has its expression controlled by INS [PMID 28628672]; NOG [PMID 27188386].
MYCBP2 has its state changed by AQP7 [PMID 11972053, 32406909]; AQP9 [PMID 11972053, 19341753, 32406909]; AS3MT [PMID 28537708, 32406909]; CTSL [PMID 23968587, 32406909]; GSTO1 [PMID 16930657, 32406909]; PNP [PMID 12928150, 19248796, 32406909]; SLCO1B1 [PMID 16479312, 32406909].
MYCBP2 is affected by (-)-epigallocatechin 3-gallate [PMID 22079256]; 17beta-estradiol [PMID 21185374, 32145629]; 2,2',4,4'-Tetrabromodiphenyl ether [PMID 31675489]; 2,4,6-tribromophenol [PMID 31675489]; 2,4-dibromophenyl 2,4,6-tribromophenyl ether [PMID 31675489]; 3,3',5,5'-tetrabromobisphenol A [PMID 31675489]; 3-isobutyl-1-methyl-7H-xanthine [PMID 28628672]; 4,4'-sulfonyldiphenol [PMID 28628672]; Arsenic Trioxide [PMID 20458559]; FR900359 [PMID 37730182]; Lactic Acid [PMID 30851411]; N(alpha)-methyl-L-tryptophan [PMID 31054353]; aflatoxin B1 [PMID 27153756]; antimycin A [PMID 33512557]; aristolochic acid A [PMID 33212167]; arsenite(3-) [PMID 32406909]; benzo[a]pyrene [PMID 20064835, 22228805]; benzo[a]pyrene diol epoxide I [PMID 19150397]; bisphenol A [PMID 28628672, 31675489]; caffeine [PMID 35688186]; celastrol [PMID 17010675]; cisplatin [PMID 27594783]; copper(II) sulfate [PMID 19549813]; coumarin [PMID 35688186]; coumestrol [PMID 19167446].
MYCBP2 is affected by decabromodiphenyl ether [PMID 31675489]; dexamethasone [PMID 25047013, 28628672]; disodium selenite [PMID 18175754]; dorsomorphin [PMID 27188386]; gedunin [PMID 17010675]; graphene oxide [PMID 33219560, 33219574]; hydralazine [PMID 17183730]; indometacin [PMID 28628672]; phenobarbital [PMID 19159669]; picoxystrobin [PMID 33512557]; potassium chromate [PMID 22079256]; quercetin [PMID 35688186]; rotenone [PMID 33512557]; sunitinib [PMID 31533062]; temozolomide [PMID 31758290]; trichostatin A [PMID 24935251, 26272509, 27188386]; valproic acid [PMID 17183730, 17292431, 22045034, 23179753, 24383497, 25979313 and 3 more].
MYCBP2 is in a complex with G3BP1.